Organism: Moorella thermoacetica (strain ATCC 39073 / JCM 9320)

Sub-pathway: riboflavin from 2-hydroxy-3-oxobutyl phosphate and 5-amino-6-(D-ribitylamino)uracil
Step 1 of 2: 6,7-dimethyl-8-ribityllumazine synthase, gene ribH (Moth_0918), UniProt Q2RK04, EC 2.5.1.78
  (2S)-2-hydroxy-3-oxobutyl phosphate + 5-amino-6-(D-ribitylamino)uracil = 6,7-dimethyl-8-(1-D-ribityl)lumazine + phosphate + 2 H2O + H(+) [RHEA:26152]
  Function: Catalyzes the formation of 6,7-dimethyl-8-ribityllumazine by condensation of 5-amino-6-(D-ribitylamino)uracil with 3,4-dihydroxy-2-butanone 4-phosphate. This is the penultimate step in the biosynthesis of riboflavin.
  Evidence for the pathway: by sequence model

Pathway: riboflavin biosynthesis (cofactor biosynthesis) in Moorella thermoacetica (strain ATCC 39073 / JCM 9320).
